Reaction: Protein-With-N-Terminal-Asn + a protein with NPXT carboxyl end attached to a pentaglycine cross-bridge of peptidoglycan = a pentaglycine cross-bridge of peptidoglycan + Protein-with-NXTN-motif + H2O
Not balanced or not checked.
Compounds:
- Protein-With-N-Terminal-Asn (MNXM1091418; seedM:cpd36607), C4H8N2O2*, charge 1, SMILES [*]C(=O)[C@@H]([NH3+])CC(N)=O
- a protein with NPXT carboxyl end attached to a pentaglycine cross-bridge of peptidoglycan (MNXM16871; metacycM:CPD-12109)
- a pentaglycine cross-bridge of peptidoglycan (MNXM11169; metacycM:CPD-12106)
- Protein-with-NXTN-motif (MNXM21348; seedM:cpd27983)
- H2O (WATER; mnx:WATER), H2O, charge 0, SMILES [H]O[H]

The same reaction in each source database:
- ModelSEED: H2O + CPD-12106 + Protein-with-NXTN-motif = CPD-12109 + Protein-With-N-Terminal-Asn

Names: sortase B
EC numbers: 3.4.22.71 (sortase B)
Source identifiers: ModelSEED rxn42861
MetaNetX MNXR184826
